L-methionine biosynthesis via salvage pathway in Methylocella silvestris (strain DSM 15510 / CIP 108128 / LMG 27833 / NCIMB 13906 / BL2)

Class: Amino-acid biosynthesis

Sub-pathway: L-methionine from S-methyl-5-thio-alpha-D-ribose 1-phosphate
Step 1 of 6: Methylthioribose-1-phosphate isomerase, gene mtnA (Msil_3353), UniProt B8ES44, EC 5.3.1.23
  5-(methylsulfanyl)-alpha-D-ribose 1-phosphate = 5-(methylsulfanyl)-D-ribulose 1-phosphate [RHEA:19989]
  Function: Catalyzes the interconversion of methylthioribose-1-phosphate (MTR-1-P) into methylthioribulose-1-phosphate (MTRu-1-P).
  Evidence for the pathway: by sequence model
